SYNJ1 (Homo sapiens): relations recorded in HumanCyc
Pathway Commons derived these pairs by rule from the database's reactions. Any PMIDs belong to those reactions, and may not test the pair.

SYNJ1 catalyses a step that precedes the step catalysed by PLCB1 [PMID 8552192]; PLCB3 [PMID 1644792, 2167438, 7607669, 7612006, 7633416, 7721860 and 21 more]; PLCB4 [PMID 1644792, 2167438, 7607669, 7612006, 7633416, 7721860 and 21 more]; PLCG1 [PMID 1644792, 2167438, 7607669, 7612006, 7633416, 7721860 and 21 more]; PLCH2 [PMID 1644792, 2167438, 7607669, 7612006, 7633416, 7721860 and 21 more].